Dysfunction of respiratory system
Key event 2088, AOP-Wiki

Level of organisation: Individual

Part of:
- AOPs of amorphous silica nanoparticles: ROS-mediated oxidative stress increased respiratory dysfunction and diseases. (AOP 481, as adverse outcome)